Ortholog: solute carrier family 5 (sodium/glucose cotransporter), member 10
KEGG ortholog K14390
Symbol: SLC5A10, SGLT5

[Functional classification]
* KEGG Orthology (KO) > Brite Hierarchies > Protein families: signaling and cellular processes > Transporters
* Transporters > Solute carrier family (SLC) > SLC5: Sodium glucose cotransporter

[Genes in model organisms]
* Homo sapiens (human): SLC5A10
* Mus musculus (house mouse): Slc5a10
* Rattus norvegicus (rat): Slc5a10
* Danio rerio (zebrafish): slc5a10

[Cross-references]
* TC: 2.A.21.3

[References]
* Wright EM. Glucose transport families SLC5 and SLC50. Mol Aspects Med 34:183-96 (2013) doi:10.1016/j.mam.2012.11.002
